# SHMT2 (serine hydroxymethyltransferase 2)

Organism: Homo sapiens
Source: PhosphoSitePlus regulatory sites

Modified sites with a known effect (1):
- K95 acetylation: LGSCLNNkYSEGYPG | domain SHMT | function: protein degradation; molecular association, regulation; enzymatic activity, inhibited | process: carcinogenesis, inhibited; autophagy, induced; cell growth, inhibited | protein binding: ubiquitin (induced); SQSTM1 (induced); SHMT2 (disrupted) | PMID 30367038

Protein type: Amino Acid Metabolism - glycine, serine and threonine; Cofactor and Vitamin Metabolism - one carbon pool by folate; EC 2.1.2.1; Energy Metabolism - methane; METHYLTRANSFERASE; Methyltransferase; Mitochondrial; Other Amino Acids Metabolism - cyanoamino acid
UniProt: P34897
